# arylalkylamine N-acetyltransferase
KEGG ortholog K00669
Symbol: AANAT
EC: 2.3.1.87

Reactions catalysed:
Acetyl-CoA + Serotonin <=> CoA + N-Acetylserotonin (R02911)

Pathways:
Tryptophan metabolism (map00380)
Metabolic pathways (map01100)

Modules:
Melatonin biosynthesis, animals, tryptophan => serotonin => melatonin (M00037)

Functional classification:
Enzymes > 2. Transferases > 2.3  Acyltransferases > 2.3.1  Transferring groups other than aminoacyl groups > 2.3.1.87  aralkylamine N-acetyltransferase

Genes in model organisms:
Homo sapiens (human): AANAT
Mus musculus (house mouse): Aanat
Drosophila melanogaster (fruit fly): speck
Rattus norvegicus (rat): Aanat
Danio rerio (zebrafish): aanat2, aanat1

Cross-references:
GO: 0004059

References:
Coon SL et al. cAmp regulation of arylalkylamine N-acetyltransferase (AANAT, EC 2.3.1.87): a new cell line (1E7) provides evidence of intracellular AANAT activation. J Biol Chem 276:24097-107 (2001) doi:10.1074/jbc.M011298200
